Linolenic Acids
Homo sapiens, Comparative Toxicogenomics Database, MeSH D008042

Linolenic Acids results in decreased activity of protein:
- SLC22A6, SLC22A8 (PMID 29045746)

Interactions in context:
- Linolenic Acids binds to and results in increased activity of PPARA protein (PMID 15491415)
